Organism: Arabidopsis thaliana
Source: iPTMnet
Note: the organism is that of the substrates

Substrates (phosphorylation sites) (2):
- FTSZ2-1 (Tubulin/FtsZ family protein): S143 (UniProt); PMID 22823492
- FTSZ2-2 (Tubulin/FtsZ family protein): T282 (UniProt); PMID 22823492

Enzyme: PGK1
